Possible Homo sapiens genes, matched automatically to the figure's text: AREG, EGFR, FSHR

Caption: FSH acts through the downstream mediators PKC δ and θ, which recruit the cytosolic components p47phox and p67phox to the plasma membrane, allowing their combination with membrane components of NOX to form an active enzyme system to generate ROS. Then, ROS activate TACE by oxidizing the inhibitory prodomain to expose the catalytic domain. Next, the activated TACE via ROS cleaves pro-EGF-like factors into soluble EGFR ligands, which bind to and activate EGFR in an autocrine mode, thereby resulting in oocyte maturation.
Paper: PKCδ and θ Possibly Mediate FSH-Induced Mouse Oocyte Maturation via NOX-ROS-TACE Cascade Signaling Pathway. Qian Chen, et al. PLoS One. 2014;9(10):e111423. PMC4211700, F4
Pathway figure: PKCD and θ Possibly Mediate FSH-Induced Mouse Oocyte Maturation via NOX-ROS-TACE Cascade Signaling Pathway
